# 1-acyl-sn-glycerol-3-phosphate acyltransferase alpha (1-Acylglycerol-3-phosphate O-acyltransferase 1, Agpat1, UniProt A0A0G2JYX6)

Organism: not recorded

## Reactions catalysed
LysoPA(16:0/0:0) => PA(16:0/16:0)
Palmityl-CoA + LysoPA(16:0/0:0) => PA(16:0/16:0) + Coenzyme A
DG(16:0/16:0/0:0) + Palmityl-CoA => TG(16:0/16:0/16:0) + Coenzyme A
LysoPA(18:0e/0:0) + Arachidonyl-CoA => 1-alkyl-2-acylglycerol 3 phosphate(18:0/20:4) + Coenzyme A